MNXR103800: RE3123

Reaction: (2E,9Z,12Z,15Z,18Z,21Z)-tetracosahexaenoyl-CoA + H(+) + NADPH = (9Z,12Z,15Z,18Z,21Z)-tetracosapentaenoyl-CoA + NADP(+)
Mass and charge balanced.
Compounds:
- (2E,9Z,12Z,15Z,18Z,21Z)-tetracosahexaenoyl-CoA (MNXM1102106; chebi:76464), C45H66N7O17P3S, charge -4, SMILES CC/C=C\C/C=C\C/C=C\C/C=C\C/C=C\CCCCC/C=C/C(=O)SCCNC(=O)CCNC(=O)[C@H](O)C(C)(C)COP(=O)([O-])OP(=O)([O-])OC[C@H]1O[C@@H](N2C=NC3=C2N=CN=C3N)[C@H](O)[C@@H]1OP(=O)([O-])[O-]
- H(+) (MNXM1; mnx:PROTON), H, charge 1, SMILES [H+]
- NADPH (MNXM738702; chebi:57783), C21H26N7O17P3, charge -4, SMILES NC(=O)C1=CN([C@@H]2O[C@H](COP(=O)([O-])OP(=O)([O-])OC[C@H]3O[C@@H](N4C=NC5=C4N=CN=C5N)[C@H](OP(=O)([O-])[O-])[C@@H]3O)[C@@H](O)[C@H]2O)C=CC1
- (9Z,12Z,15Z,18Z,21Z)-tetracosapentaenoyl-CoA (MNXM1104016; chebi:74083), C45H68N7O17P3S, charge -4, SMILES CC/C=C\C/C=C\C/C=C\C/C=C\C/C=C\CCCCCCCC(=O)SCCNC(=O)CCNC(=O)[C@H](O)C(C)(C)COP(=O)([O-])OP(=O)([O-])OC[C@H]1O[C@@H](N2C=NC3=C2N=CN=C3N)[C@H](O)[C@@H]1OP(=O)([O-])[O-]
- NADP(+) (MNXM5; chebi:58349), C21H25N7O17P3, charge -3, SMILES NC(=O)C1=CC=C[N+]([C@@H]2O[C@H](COP(=O)([O-])OP(=O)([O-])OC[C@H]3O[C@@H](N4C=NC5=C4N=CN=C5N)[C@H](OP(=O)([O-])[O-])[C@@H]3O)[C@@H](O)[C@H]2O)=C1
EC numbers: 1.3.1.93 (very-long-chain enoyl-CoA reductase)

The same reaction in each source database:
- BiGG RE3123C (RE3123): Nicotinamide adenine dinucleotide phosphate + Tetracosa-9,12,15,18,21-all-cis-pentaenoyl-CoA = H+ + Nicotinamide adenine dinucleotide phosphate - reduced + 2-trans-9,12,15,18,21-all-cis-tetracosahexaenoyl-CoA
- MetaCyc RXN-16131: (9Z,12Z,15Z,18Z,21Z)-tetracosapentaenoyl-CoA + NADP+ <= (2E,9Z,12Z,15Z,18Z,21Z)-tetracosahexaenoyl-CoA + NADPH + H+
- Rhea 39479: (2E,9Z,12Z,15Z,18Z,21Z)-tetracosahexaenoyl-CoA + NADPH + H(+) = (9Z,12Z,15Z,18Z,21Z)-tetracosapentaenoyl-CoA + NADP(+)
- ModelSEED rxn44969: NADP + (9Z,12Z,15Z,18Z,21Z)-Tetracosaheptaenoyl-CoA = NADPH + H+ + (2E,9Z,12Z,15Z,18Z,21Z)-tetracosahexaenoyl-CoA
- VMH RE3123C: h + Nicotinamide adenine dinucleotide phosphate - reduced + 2-trans-9,12,15,18,21-all-cis-tetracosahexaenoyl-CoA => Nicotinamide adenine dinucleotide phosphate + tetracosa-9,12,15,18,21-all-cis-pentaenoyl-CoA
- VMH RE3123R: h + Nicotinamide adenine dinucleotide phosphate - reduced + 2-trans-9,12,15,18,21-all-cis-tetracosahexaenoyl-CoA => Nicotinamide adenine dinucleotide phosphate + tetracosa-9,12,15,18,21-all-cis-pentaenoyl-CoA
